Pathway figure: PI3K/Akt/mTOR signaling pathway by O-GlcNAcylation
Paper: O-GlcNAcylation: Crosstalk between Hemostasis, Inflammation, and Cancer. Itzel Patricia Vásquez Martínez, et al. Int J Mol Sci. 2024 Sep;25(18). PMC11432004, F4
Possible Homo sapiens genes, matched automatically to the figure's text: IRS2, IRS1, PDK1, PTEN, OGT, TSC2, FASN

Caption: PI3K/Akt/mTOR signaling pathway by O-GlcNAcylation. Abbreviations: IRS1-2, insulin receptor substrates 1 and 2; PI3K, phosphatidylinositol 3-kinase; PTEN, phosphatidylinosi-tol-3,4,5-trisphosphate 3-phosphatase; PIP2, phosphatidylinositol bisphosphate; PIP3, phosphatidylinositol triphosphate; PDK1, 3-phosphoinositide-dependent protein kinase 1; Akt, Ser/Thr kinase protein kinase B; mTORC2, mechanistic target of rapamycin complex 1; AMPK, adenosine monophosphate-activated protein kinase; TSC2, tuberous sclerosis complex 2; mTORC1, mechanistic target of rapamycin complex 1; 4EBP1, eukaryotic translation initiation factor 4E-binding protein; S6K1, ribosomal protein S6 kinase 1; HIF-1α, hypoxia-inducible factor 1 alpha subunit; SREBP1, sterol regulatory element binding protein 1; FASN, fatty acid synthase; HSP90A, heat shock protein 90 alpha
